dodecaprenyl diphosphate biosynthesis

Source: MetaCyc pathway diagram

Processes:
1. 9 IPP + (2E,6E)-farnesyl diphosphate => 9 diphosphate + all-trans-dodecaprenyl diphosphate

Identifier: PWY-5817
